RAD52 (Homo sapiens): relations recorded in Comparative Toxicogenomics Database
Gene-to-gene relations here were derived automatically, often by joining two papers through a shared chemical. They need not mean that one gene acts on the other.

RAD52 has its expression controlled by BRCA1 [PMID 16417649]; INS [PMID 28628672].
RAD52 has its state changed by AQP7 [PMID 11972053, 32406909]; AQP9 [PMID 11972053, 19341753, 32406909]; AS3MT [PMID 28537708, 32406909]; CTSL [PMID 23968587, 32406909]; GSTO1 [PMID 16930657, 32406909]; PNP [PMID 12928150, 19248796, 32406909]; SLCO1B1 [PMID 16479312, 32406909].
RAD52 is affected by 2-palmitoylglycerol [PMID 37199045]; 3-isobutyl-1-methyl-7H-xanthine [PMID 28628672]; 4,4'-sulfonyldiphenol [PMID 28628672]; N(alpha)-methyl-L-tryptophan [PMID 31054353]; aflatoxin B1 [PMID 27153756]; arsenite(3-) [PMID 32406909]; benzo[a]pyrene [PMID 27901495]; bisphenol A [PMID 33391824]; cyclosporin A [PMID 27989131]; dexamethasone [PMID 28628672]; dibenz[a,h]anthracene [PMID 16269432]; ethyl methanesulfonate [PMID 23649840]; etoposide [PMID 16417649, 19799994]; indometacin [PMID 28628672]; methyl methanesulfonate [PMID 19799994, 23649840]; rotenone [PMID 29955902]; sodium arsenite [PMID 28589171]; valproic acid [PMID 24383497].
RAD52 is in a complex with G3BP1.